MIR4308: innate immunity interactions
Curated in InnateDB. Organism: Homo sapiens.

- MIR4308 interacts with POLR2F (transcriptional regulation; MIR4308 dna). chromatin immunoprecipitation assay, lymphocyte, Burkitt lymphoma cell line, PMID 23994473